nicotinamidase
KEGG ortholog K28926
Symbol: NIC2_3
EC: 3.5.1.19

Reactions catalysed:
* Nicotinamide + H2O <=> Nicotinate + Ammonia (R01268)

Pathways:
* Nicotinate and nicotinamide metabolism (map00760)
* Metabolic pathways (map01100)
* Biosynthesis of cofactors (map01240)

Genes in model organisms:
* Arabidopsis thaliana (thale cress): NIC3, NIC2
* Oryza sativa japonica (Japanese rice): 107277663
